# 6-phosphofructokinase, M3L heterotetramer
Organism: Rattus norvegicus
Complex Portal accession: CPX-2060
Also called: PFK-M3L; 6-phosphofructokinase; phosphofructokinase; phosphohexokinase; 6PF-1-K; Pfk-1; PFK
Assembly: Heterotetramer

Catalyzes the phosphorylation of fructose 6-phosphate to fructose 1,6-bisphosphate in the presence of MgATP, the first irreversible step for glycolysis. Present in the erythrocyte (By similarity).

Gene Ontology: 6-phosphofructokinase complex (GO:0005945); 6-phosphofructokinase activity (GO:0003872); glycolysis (GO:0006096)

Components:
- Pfkl (ATP-dependent 6-phosphofructokinase, liver type, UniProt P30835), 1 copy
- Pfkm (ATP-dependent 6-phosphofructokinase, muscle type, UniProt P47858), 3 copies

EC: 2.7.1.11
Evidence: biological system reconstruction evidence based on orthology evidence used in manual assertion (ECO:0005544)
References: PMID 11949936